Candidate Homo sapiens genes, from OCR of the figure and alias matching: CASP1, CASP2, CASP4, CASP5, CASP6, CASP8, CASP9, CASP10, CASP12, CASP14, CASP3, CASP7, GSDMD, IL13, AIR, AIRN, ELK3, EPHB1, SLC6A2

Caption: Schematic of lung-centric inflammation and immunothrombosis in response to SARS-CoV-2 infection. Resident alveolar macrophages mount an inflammatory response to infection of the lungs by SARS-CoV-2. Macrophages detect viral material e.g., pathogen-associated molecular patterns (PAMPs). PAMPs activate the NFκB pathway which generates pro-IL-1β and components of the inflammasome. Assembly and functional activation of the inflammasome results in caspase-mediated cleavage of pro-IL-1β to the mature IL-1β. Caspase cleavage of gasdermin D (GSDMD) allows it to enter the plasma membrane and oligomerize, forming pores. IL-1β as well as other inflammatory mediators, such as damage-associated molecular patterns (DAMPs) exit the macrophage through the GSDMD pores. The inflammatory response is amplified by feed-forward mechanisms and recruitment of additional leukocytes, e.g., neutrophils. Activated neutrophils can extrude neutrophil extracellular traps (NETs), a meshwork of decondensed DNA decorated with granule-derived proteases and antimicrobials. Inflammasome-derived caspase as well as granule-derived elastase activate GSDMD to form the pores for NET release. NETs formed in the alveolar space can induce lung injury while NETs generated within blood vessels sequester platelets and coagulation factors to promote thrombogenesis. Modified from ().
Paper: COVID-19: Lung-Centric Immunothrombosis. Peter R. Kvietys, et al. Front Cell Infect Microbiol. 2021;11:679878. PMC8226089, F1
Pathway figure: COVID-19: Lung-Centric Immunothrombosis
